5-carboxymethyl-2-hydroxymuconic-semialdehyde dehydrogenase
KEGG ortholog K00151
Symbol: hpaE, hpcC
EC: 1.2.1.60

[Reactions catalysed]
  2-Hydroxy-5-carboxymethylmuconate semialdehyde + NAD+ + H2O <=> 5-Carboxymethyl-2-hydroxymuconate + NADH + H+ (R04418)

[Pathways]
  Tyrosine metabolism (map00350)
  Metabolic pathways (map01100)
  Microbial metabolism in diverse environments (map01120)
  Degradation of aromatic compounds (map01220)

[Modules]
  Homoprotocatechuate degradation, homoprotocatechuate => 2-oxohept-3-enedioate (M00533)

[Functional classification]
  Enzymes > 1. Oxidoreductases > 1.2  Acting on the aldehyde or oxo group of donors > 1.2.1  With NAD+ or NADP+ as acceptor > 1.2.1.60  5-carboxymethyl-2-hydroxymuconic-semialdehyde dehydrogenase

[Genes in model organisms]
  Pseudomonas aeruginosa PAO1: hpcC

[Cross-references]
  COG: COG1012
  GO: 0018480

[References]
  Roper DI et al. Sequence of the hpcC and hpcG genes of the meta-fission homoprotocatechuic acid pathway of Escherichia coli C: nearly 40% amino-acid identity with the analogous  enzymes of the catechol pathway. Gene 156:47-51 (1995) PMID:7737515
